Compound: 1-Methylxanthine
KEGG compound C16358

Properties:
Formula: C6H6N4O2
Exact mass: 166.0491
Mol weight: 166.14

Reactions:
1-Methylxanthine + H2O + Oxygen <=> 1-Methyluric acid + Hydrogen peroxide (R07942, EC 1.17.3.2)
1,7-Dimethylxanthine <=> 1-Methylxanthine (R07943, EC 1.14.14.1)
1,7-Dimethylxanthine + NADH + H+ + Oxygen <=> 1-Methylxanthine + NAD+ + Formaldehyde + H2O (R07959, EC 1.13.12.-)
1,7-Dimethylxanthine + NADPH + H+ + Oxygen <=> 1-Methylxanthine + NADP+ + Formaldehyde + H2O (R07960, EC 1.13.12.-)
1-Methylxanthine + NADH + H+ + Oxygen <=> Xanthine + NAD+ + Formaldehyde + H2O (R07969, EC 1.14.13.178)
1-Methylxanthine + NADPH + H+ + Oxygen <=> Xanthine + NADP+ + Formaldehyde + H2O (R07970, EC 1.14.13.178)
Theophylline + NADH + H+ + Oxygen <=> 1-Methylxanthine + NAD+ + Formaldehyde + H2O (R07975, EC 1.14.13.179)
Theophylline + NADPH + H+ + Oxygen <=> 1-Methylxanthine + NADP+ + Formaldehyde + H2O (R07976, EC 1.14.13.179)

Pathways:
Caffeine metabolism (map00232)
Metabolic pathways (map01100)
Biosynthesis of secondary metabolites (map01110)
Microbial metabolism in diverse environments (map01120)

Classification:
Phytochemical compounds > Alkaloids > Others > Purine alkaloids

Cross-references:
CAS: 6136-37-4
PubChem: 47205666
ChEBI: 68444
J-GLOBAL: J2.241A
